Possible Homo sapiens genes, matched automatically to the figure's text: APP, ADAM9, ADAM17, ADAM10, BACE1, BACE2

Caption: A Flow chart showing three of the many possible cleavage pathways for the amyloid precursor protein (APP) and their associated fragments. The α- Aβ’- and β- cleavage pathways converge on γ- cleavage. CTF carboxy terminal fragment remaining in the membrane after initial cleavages, PS presenilins as part of the γ-secretase complex, AICD APP intracellular domain. P3, Aβ’ and Aβ represent the variable length peptides released following γ-cleavage. In the constitutive α-pathway APP is cleaved by a number of enzymes to release a large extracellular protein called soluble amyloid precursor protein α (sAPPα) leaving a membrane bound fragment that can be further processed by γ-cleavage, involving the presenilins, to P3, corresponding to Aβ from amino acid ~17. In the Aβ’ pathway, APP is first cleaved by an enzyme called BACE2 to release the large extracellular sAPPβ’ and a smaller Aβ’ fragment corresponding to Aβ from amino acid 11, In the β-pathway, APP is cleaved by an enzyme called BACE1 to release a large extracellular protein sAPPβ that is ~17 amino acids shorter than sAPPα, leaving a membrane bound fragment that can be further cleaved by the γ-secretase to release Aβ that is ~17 amino acids longer than P3. B Diagram showing the substantial sequence homology between the peptide fragments derived from the APP proteolytic system shown in Fig. 1A; fragment lengths are not to scale
Paper: Key questions for the future of amyloid research in dementia: a framework for integrating complex datasets. Sally Hunter, et al. Mol Psychiatry. 2025 Aug 22;30(10). PMC12436173, F1
Pathway figure: Correspondence between APP cleavage pathways and proteolytic fragments with shared amino acid sequences
